C1c-C4a:C6a+N1a+*-*+*+O4a:C1b-C1b
KEGG reaction class RC03515 (atom-type changes at the reaction centre, the different atoms and the matched atoms)

[Substrate-product pairs]
* L-Phenylalanine / Phenylacetaldehyde
* L-Tyrosine / 4-Hydroxyphenylacetaldehyde
* 3,4-Dihydroxy-L-phenylalanine / 3,4-Dihydroxyphenylacetaldehyde

[Reactions]
* 3,4-Dihydroxy-L-phenylalanine + Oxygen + H2O <=> 3,4-Dihydroxyphenylacetaldehyde + CO2 + Ammonia + Hydrogen peroxide (R11916)
* L-Tyrosine + Oxygen + H2O <=> 4-Hydroxyphenylacetaldehyde + CO2 + Ammonia + Hydrogen peroxide (R11917)
* L-Phenylalanine + Oxygen + H2O <=> Phenylacetaldehyde + CO2 + Ammonia + Hydrogen peroxide (R11918)

[Pathways]
* Tyrosine metabolism (rn00350)
* Phenylalanine metabolism (rn00360)
* Isoquinoline alkaloid biosynthesis (rn00950)
* Metabolic pathways (rn01100)
* Biosynthesis of secondary metabolites (rn01110)

[Orthologs]
* 3,4-dihydroxyphenylacetaldehyde synthase [EC:4.1.1.107] (K01618)
* 4-hydroxyphenylacetaldehyde synthase [EC:4.1.1.108] (K22327)
* phenylacetaldehyde synthase [EC:4.1.1.109] (K22328)
